Organism: Homo sapiens
Source: TRRUST v2
Content: regulatory links found by sentence-based text mining and checked by hand

Activated targets (1):
- FOS (Fos proto-oncogene, AP-1 transcription factor subunit): PMID 9734357, 11846562

Targets, direction not stated (2):
- MCL1 (MCL1 apoptosis regulator, BCL2 family member): PMID 21846680
- NR2C2 (nuclear receptor subfamily 2 group C member 2): PMID 21126370

Transcription factor: ELK4 (ETS transcription factor ELK4)
